ARX (aristaless related homeobox)
Homo sapiens, OmniPath curated transcription factor targets

Targets, with the resources that list them (4):
- PAX4 (paired box 4): CollecTRI, DoRothEA, ExTRI, GOA, NTNU.Curated, TRRUST; PMID 15930104, 23771350
- KDM5C (lysine demethylase 5C): CollecTRI, DoRothEA, GOA, TRRUST; PMID 23246292, 31691806
- LMO1 (LIM domain only 1): CollecTRI, DoRothEA, ExTRI, GOA, NTNU.Curated, TRRUST; PMID 22194193, 22355284, 23771350
- SHOX2 (SHOX homeobox 2): CollecTRI, DoRothEA, ExTRI, GOA, TRRUST; PMID 22194193, 23771350
